Curated chemical-gene interactions, Comparative Toxicogenomics Database (part 1 of 20)
Organism: Homo sapiens

The compound results in increased expression of mRNA:
- HMOX1, SPP1 (PMID 28238834)

Interactions in context:
- the compound promotes the reaction [RORA protein binds to A2ML1 gene] (PMID 28238834)
- the compound promotes the reaction [RORA protein binds to AADACL2 gene] (PMID 28238834)
- the compound promotes the reaction [RORA protein binds to AAK1 gene] (PMID 28238834)
- the compound promotes the reaction [RORA protein binds to AAMP gene] (PMID 28238834)
- the compound promotes the reaction [RORA protein binds to AASDHPPT gene] (PMID 28238834)
- the compound promotes the reaction [RORA protein binds to AASS gene] (PMID 28238834)
- the compound promotes the reaction [RORA protein binds to AATF gene] (PMID 28238834)
- the compound promotes the reaction [RORA protein binds to ABAT gene] (PMID 28238834)
- the compound promotes the reaction [RORA protein binds to ABCA1 gene] (PMID 28238834)
- the compound promotes the reaction [RORA protein binds to ABCA10 gene] (PMID 28238834)
- the compound promotes the reaction [RORA protein binds to ABCA12 gene] (PMID 28238834)
- the compound promotes the reaction [RORA protein binds to ABCA13 gene] (PMID 28238834)
- the compound promotes the reaction [RORA protein binds to ABCA3 gene] (PMID 28238834)
- the compound promotes the reaction [RORA protein binds to ABCA4 gene] (PMID 28238834)
- the compound promotes the reaction [RORA protein binds to ABCA9 gene] (PMID 28238834)
- the compound promotes the reaction [RORA protein binds to ABCB11 gene] (PMID 28238834)
- the compound promotes the reaction [RORA protein binds to ABCB5 gene] (PMID 28238834)
- the compound promotes the reaction [RORA protein binds to ABCB7 gene] (PMID 28238834)
- the compound promotes the reaction [RORA protein binds to ABCB8 gene] (PMID 28238834)
- the compound promotes the reaction [RORA protein binds to ABCB9 gene] (PMID 28238834)
- the compound promotes the reaction [RORA protein binds to ABCC11 gene] (PMID 28238834)
- the compound promotes the reaction [RORA protein binds to ABCC12 gene] (PMID 28238834)
- the compound promotes the reaction [RORA protein binds to ABCC2 gene] (PMID 28238834)
- the compound promotes the reaction [RORA protein binds to ABCC5 gene] (PMID 28238834)
- the compound promotes the reaction [RORA protein binds to ABCC8 gene] (PMID 28238834)
- the compound promotes the reaction [RORA protein binds to ABCC9 gene] (PMID 28238834)
- the compound promotes the reaction [RORA protein binds to ABCF2 gene] (PMID 28238834)
- the compound promotes the reaction [RORA protein binds to ABCG1 gene] (PMID 28238834)
- the compound promotes the reaction [RORA protein binds to ABHD13 gene] (PMID 28238834)
- the compound promotes the reaction [RORA protein binds to ABHD16A gene] (PMID 28238834)
- the compound promotes the reaction [RORA protein binds to ABHD17A gene] (PMID 28238834)
- the compound promotes the reaction [RORA protein binds to ABHD2 gene] (PMID 28238834)
- the compound promotes the reaction [RORA protein binds to ABI3 gene] (PMID 28238834)
- the compound promotes the reaction [RORA protein binds to ABI3BP gene] (PMID 28238834)
- the compound promotes the reaction [RORA protein binds to ABL1 gene] (PMID 28238834)
- the compound promotes the reaction [RORA protein binds to ABLIM1 gene] (PMID 28238834)
- the compound promotes the reaction [RORA protein binds to ABO gene] (PMID 28238834)
- the compound promotes the reaction [RORA protein binds to ABRA gene] (PMID 28238834)
- the compound promotes the reaction [RORA protein binds to ABT1 gene] (PMID 28238834)
- the compound promotes the reaction [RORA protein binds to ACAA2 gene] (PMID 28238834)
- the compound promotes the reaction [RORA protein binds to ACACA gene] (PMID 28238834)
- the compound promotes the reaction [RORA protein binds to ACAD10 gene] (PMID 28238834)
- the compound promotes the reaction [RORA protein binds to ACAD8 gene] (PMID 28238834)
- the compound promotes the reaction [RORA protein binds to ACAD9 gene] (PMID 28238834)
- the compound promotes the reaction [RORA protein binds to ACBD6 gene] (PMID 28238834)
- the compound promotes the reaction [RORA protein binds to ACCS gene] (PMID 28238834)
- the compound promotes the reaction [RORA protein binds to ACE2 gene] (PMID 28238834)
- the compound promotes the reaction [RORA protein binds to ACER3 gene] (PMID 28238834)
- the compound promotes the reaction [RORA protein binds to ACHE gene] (PMID 28238834)
- the compound promotes the reaction [RORA protein binds to ACIN1 gene] (PMID 28238834)
- the compound promotes the reaction [RORA protein binds to ACKR2 gene] (PMID 28238834)
- the compound promotes the reaction [RORA protein binds to ACKR3 gene] (PMID 28238834)
- the compound promotes the reaction [RORA protein binds to ACO1 gene] (PMID 28238834)
- the compound promotes the reaction [RORA protein binds to ACO2 gene] (PMID 28238834)
- the compound promotes the reaction [RORA protein binds to ACOT1 gene] (PMID 28238834)
- the compound promotes the reaction [RORA protein binds to ACOT11 gene] (PMID 28238834)
- the compound promotes the reaction [RORA protein binds to ACOT2 gene] (PMID 28238834)
- the compound promotes the reaction [RORA protein binds to ACOT4 gene] (PMID 28238834)
- the compound promotes the reaction [RORA protein binds to ACOT6 gene] (PMID 28238834)
- the compound promotes the reaction [RORA protein binds to ACOT7 gene] (PMID 28238834)
- the compound promotes the reaction [RORA protein binds to ACOT8 gene] (PMID 28238834)
- the compound promotes the reaction [RORA protein binds to ACOX2 gene] (PMID 28238834)
- the compound promotes the reaction [RORA protein binds to ACOX3 gene] (PMID 28238834)
- the compound promotes the reaction [RORA protein binds to ACOXL gene] (PMID 28238834)
- the compound promotes the reaction [RORA protein binds to ACP4 gene] (PMID 28238834)
- the compound promotes the reaction [RORA protein binds to ACPL2 gene] (PMID 28238834)
- the compound promotes the reaction [RORA protein binds to ACRV1 gene] (PMID 28238834)
- the compound promotes the reaction [RORA protein binds to ACSBG1 gene] (PMID 28238834)
- the compound promotes the reaction [RORA protein binds to ACSL5 gene] (PMID 28238834)
- the compound promotes the reaction [RORA protein binds to ACSL6 gene] (PMID 28238834)
- the compound promotes the reaction [RORA protein binds to ACSM2 gene] (PMID 28238834)
- the compound promotes the reaction [RORA protein binds to ACSM3 gene] (PMID 28238834)
- the compound promotes the reaction [RORA protein binds to ACSS1 gene] (PMID 28238834)
- the compound promotes the reaction [RORA protein binds to ACSS2 gene] (PMID 28238834)
- the compound promotes the reaction [RORA protein binds to ACTA2 gene] (PMID 28238834)
- the compound promotes the reaction [RORA protein binds to ACTL6A gene] (PMID 28238834)
- the compound promotes the reaction [RORA protein binds to ACTL7A gene] (PMID 28238834)
- the compound promotes the reaction [RORA protein binds to ACTL8 gene] (PMID 28238834)
- the compound promotes the reaction [RORA protein binds to ACTN3 gene] (PMID 28238834)
- the compound promotes the reaction [RORA protein binds to ACTN4 gene] (PMID 28238834)
- the compound promotes the reaction [RORA protein binds to ACTR3B gene] (PMID 28238834)
- the compound promotes the reaction [RORA protein binds to ACTR8 gene] (PMID 28238834)
- the compound promotes the reaction [RORA protein binds to ACTRT2 gene] (PMID 28238834)
- the compound promotes the reaction [RORA protein binds to ACTRT3 gene] (PMID 28238834)
- the compound promotes the reaction [RORA protein binds to ACVR1 gene] (PMID 28238834)
- the compound promotes the reaction [RORA protein binds to ACVR1B gene] (PMID 28238834)
- the compound promotes the reaction [RORA protein binds to ACVR2A gene] (PMID 28238834)
- the compound promotes the reaction [RORA protein binds to ACVRL1 gene] (PMID 28238834)
- the compound promotes the reaction [RORA protein binds to ACYP1 gene] (PMID 28238834)
- the compound promotes the reaction [RORA protein binds to ACYP2 gene] (PMID 28238834)
- the compound promotes the reaction [RORA protein binds to ADA gene] (PMID 28238834)
- the compound promotes the reaction [RORA protein binds to ADAM12 gene] (PMID 28238834)
- the compound promotes the reaction [RORA protein binds to ADAM18 gene] (PMID 28238834)
- the compound promotes the reaction [RORA protein binds to ADAM19 gene] (PMID 28238834)
- the compound promotes the reaction [RORA protein binds to ADAM20 gene] (PMID 28238834)
- the compound promotes the reaction [RORA protein binds to ADAM28 gene] (PMID 28238834)
- the compound promotes the reaction [RORA protein binds to ADAM29 gene] (PMID 28238834)
- the compound promotes the reaction [RORA protein binds to ADAMTS1 gene] (PMID 28238834)
- the compound promotes the reaction [RORA protein binds to ADAMTS12 gene] (PMID 28238834)
- the compound promotes the reaction [RORA protein binds to ADAMTS14 gene] (PMID 28238834)
- the compound promotes the reaction [RORA protein binds to ADAMTS15 gene] (PMID 28238834)
- the compound promotes the reaction [RORA protein binds to ADAMTS16 gene] (PMID 28238834)
- the compound promotes the reaction [RORA protein binds to ADAMTS17 gene] (PMID 28238834)
- the compound promotes the reaction [RORA protein binds to ADAMTS18 gene] (PMID 28238834)
- the compound promotes the reaction [RORA protein binds to ADAMTS2 gene] (PMID 28238834)
- the compound promotes the reaction [RORA protein binds to ADAMTS3 gene] (PMID 28238834)
- the compound promotes the reaction [RORA protein binds to ADAMTS4 gene] (PMID 28238834)
- the compound promotes the reaction [RORA protein binds to ADAMTS6 gene] (PMID 28238834)
- the compound promotes the reaction [RORA protein binds to ADAMTS7 gene] (PMID 28238834)
- the compound promotes the reaction [RORA protein binds to ADAMTS9 gene] (PMID 28238834)
- the compound promotes the reaction [RORA protein binds to ADAMTSL2 gene] (PMID 28238834)
- the compound promotes the reaction [RORA protein binds to ADAMTSL3 gene] (PMID 28238834)
- the compound promotes the reaction [RORA protein binds to ADAMTSL5 gene] (PMID 28238834)
- the compound promotes the reaction [RORA protein binds to ADAP2 gene] (PMID 28238834)
- the compound promotes the reaction [RORA protein binds to ADAR gene] (PMID 28238834)
- the compound promotes the reaction [RORA protein binds to ADARB1 gene] (PMID 28238834)
- the compound promotes the reaction [RORA protein binds to ADAT2 gene] (PMID 28238834)
- the compound promotes the reaction [RORA protein binds to ADCY10 gene] (PMID 28238834)
- the compound promotes the reaction [RORA protein binds to ADCY4 gene] (PMID 28238834)
- the compound promotes the reaction [RORA protein binds to ADCY6 gene] (PMID 28238834)
- the compound promotes the reaction [RORA protein binds to ADCY7 gene] (PMID 28238834)
- the compound promotes the reaction [RORA protein binds to ADCY8 gene] (PMID 28238834)
- the compound promotes the reaction [RORA protein binds to ADCYAP1 gene] (PMID 28238834)
- the compound promotes the reaction [RORA protein binds to ADGRB2 gene] (PMID 28238834)
- the compound promotes the reaction [RORA protein binds to ADGRF2P gene] (PMID 28238834)
- the compound promotes the reaction [RORA protein binds to ADGRF4 gene] (PMID 28238834)
- the compound promotes the reaction [RORA protein binds to ADGRF5 gene] (PMID 28238834)
- the compound promotes the reaction [RORA protein binds to ADGRG1 gene] (PMID 28238834)
- the compound promotes the reaction [RORA protein binds to ADGRG2 gene] (PMID 28238834)
- the compound promotes the reaction [RORA protein binds to ADGRG3 gene] (PMID 28238834)
- the compound promotes the reaction [RORA protein binds to ADGRG7 gene] (PMID 28238834)
- the compound promotes the reaction [RORA protein binds to ADGRV1 gene] (PMID 28238834)
- the compound promotes the reaction [RORA protein binds to ADH1A gene] (PMID 28238834)
- the compound promotes the reaction [RORA protein binds to ADH1B gene] (PMID 28238834)
- the compound promotes the reaction [RORA protein binds to ADH1C gene] (PMID 28238834)
- the compound promotes the reaction [RORA protein binds to ADH4 gene] (PMID 28238834)
- the compound promotes the reaction [RORA protein binds to ADH7 gene] (PMID 28238834)
- the compound promotes the reaction [RORA protein binds to ADI1 gene] (PMID 28238834)
- the compound promotes the reaction [RORA protein binds to ADIG gene] (PMID 28238834)
- the compound promotes the reaction [RORA protein binds to ADIPOR1 gene] (PMID 28238834)
- the compound promotes the reaction [RORA protein binds to ADIPOR2 gene] (PMID 28238834)
- the compound promotes the reaction [RORA protein binds to ADK gene] (PMID 28238834)
- the compound promotes the reaction [RORA protein binds to ADORA1 gene] (PMID 28238834)
- the compound promotes the reaction [RORA protein binds to ADORA2B gene] (PMID 28238834)
- the compound promotes the reaction [RORA protein binds to ADPGK gene] (PMID 28238834)
- the compound promotes the reaction [RORA protein binds to ADPRH gene] (PMID 28238834)
- the compound promotes the reaction [RORA protein binds to ADRA1B gene] (PMID 28238834)
- the compound promotes the reaction [RORA protein binds to ADRA2A gene] (PMID 28238834)
- the compound promotes the reaction [RORA protein binds to ADRB1 gene] (PMID 28238834)
- the compound promotes the reaction [RORA protein binds to ADRB2 gene] (PMID 28238834)
- the compound promotes the reaction [RORA protein binds to ADSL gene] (PMID 28238834)
- the compound promotes the reaction [RORA protein binds to AFAP1 gene] (PMID 28238834)
- the compound promotes the reaction [RORA protein binds to AFF1 gene] (PMID 28238834)
- the compound promotes the reaction [RORA protein binds to AFF3 gene] (PMID 28238834)
- the compound promotes the reaction [RORA protein binds to AFF4 gene] (PMID 28238834)
- the compound promotes the reaction [RORA protein binds to AFG2B gene] (PMID 28238834)
- the compound promotes the reaction [RORA protein binds to AFG3L1 gene] (PMID 28238834)
- the compound promotes the reaction [RORA protein binds to AFMID gene] (PMID 28238834)
- the compound promotes the reaction [RORA protein binds to AGAP2 gene] (PMID 28238834)
- the compound promotes the reaction [RORA protein binds to AGFG1 gene] (PMID 28238834)
- the compound promotes the reaction [RORA protein binds to AGO1 gene] (PMID 28238834)
- the compound promotes the reaction [RORA protein binds to AGO2 gene] (PMID 28238834)
- the compound promotes the reaction [RORA protein binds to AGO4 gene] (PMID 28238834)
- the compound promotes the reaction [RORA protein binds to AGPAT1 gene] (PMID 28238834)
- the compound promotes the reaction [RORA protein binds to AGPAT4 gene] (PMID 28238834)
- the compound promotes the reaction [RORA protein binds to AGPS gene] (PMID 28238834)
- the compound promotes the reaction [RORA protein binds to AGTPBP1 gene] (PMID 28238834)
- the compound promotes the reaction [RORA protein binds to AGTR1 gene] (PMID 28238834)
- the compound promotes the reaction [RORA protein binds to AGXT gene] (PMID 28238834)
- the compound promotes the reaction [RORA protein binds to AGXT2 gene] (PMID 28238834)
- the compound promotes the reaction [RORA protein binds to AHCYL1 gene] (PMID 28238834)
- the compound promotes the reaction [RORA protein binds to AHDC1 gene] (PMID 28238834)
- the compound promotes the reaction [RORA protein binds to AHI1 gene] (PMID 28238834)
- the compound promotes the reaction [RORA protein binds to AHR gene] (PMID 28238834)
- the compound promotes the reaction [RORA protein binds to AHRR gene] (PMID 28238834)
- the compound promotes the reaction [RORA protein binds to AHSA1 gene] (PMID 28238834)
- the compound promotes the reaction [RORA protein binds to AHSA2 gene] (PMID 28238834)
- the compound promotes the reaction [RORA protein binds to AHSP gene] (PMID 28238834)
- the compound promotes the reaction [RORA protein binds to AIFM2 gene] (PMID 28238834)
- the compound promotes the reaction [RORA protein binds to AIG1 gene] (PMID 28238834)
- the compound promotes the reaction [RORA protein binds to AIM1L gene] (PMID 28238834)
- the compound promotes the reaction [RORA protein binds to AIMP1 gene] (PMID 28238834)
- the compound promotes the reaction [RORA protein binds to AK3 gene] (PMID 28238834)
- the compound promotes the reaction [RORA protein binds to AK4 gene] (PMID 28238834)
- the compound promotes the reaction [RORA protein binds to AK5 gene] (PMID 28238834)
- the compound promotes the reaction [RORA protein binds to AKAP11 gene] (PMID 28238834)
- the compound promotes the reaction [RORA protein binds to AKAP12 gene] (PMID 28238834)
- the compound promotes the reaction [RORA protein binds to AKAP13 gene] (PMID 28238834)
- the compound promotes the reaction [RORA protein binds to AKAP4 gene] (PMID 28238834)
- the compound promotes the reaction [RORA protein binds to AKAP6 gene] (PMID 28238834)
- the compound promotes the reaction [RORA protein binds to AKAP7 gene] (PMID 28238834)
- the compound promotes the reaction [RORA protein binds to AKAP9 gene] (PMID 28238834)
- the compound promotes the reaction [RORA protein binds to AKNA gene] (PMID 28238834)
- the compound promotes the reaction [RORA protein binds to AKR1B1 gene] (PMID 28238834)
- the compound promotes the reaction [RORA protein binds to AKR1C1 gene] (PMID 28238834)
- the compound promotes the reaction [RORA protein binds to AKR1C3 gene] (PMID 28238834)
- the compound promotes the reaction [RORA protein binds to AKR1C4 gene] (PMID 28238834)
- the compound promotes the reaction [RORA protein binds to AKR1C6P gene] (PMID 28238834)
- the compound promotes the reaction [RORA protein binds to AKR7A2 gene] (PMID 28238834)
- the compound promotes the reaction [RORA protein binds to AKT1S1 gene] (PMID 28238834)
- the compound promotes the reaction [RORA protein binds to AKTIP gene] (PMID 28238834)
- the compound promotes the reaction [RORA protein binds to ALAS2 gene] (PMID 28238834)
- the compound promotes the reaction [RORA protein binds to ALDH1A1 gene] (PMID 28238834)
- the compound promotes the reaction [RORA protein binds to ALDH1A2 gene] (PMID 28238834)
- the compound promotes the reaction [RORA protein binds to ALDH1A3 gene] (PMID 28238834)
- the compound promotes the reaction [RORA protein binds to ALDH1L1 gene] (PMID 28238834)
- the compound promotes the reaction [RORA protein binds to ALDH2 gene] (PMID 28238834)
- the compound promotes the reaction [RORA protein binds to ALDH3B1 gene] (PMID 28238834)
- the compound promotes the reaction [RORA protein binds to ALDH4A1 gene] (PMID 28238834)
- the compound promotes the reaction [RORA protein binds to ALDH5A1 gene] (PMID 28238834)
- the compound promotes the reaction [RORA protein binds to ALDH8A1 gene] (PMID 28238834)
- the compound promotes the reaction [RORA protein binds to ALDOA gene] (PMID 28238834)
- the compound promotes the reaction [RORA protein binds to ALG14 gene] (PMID 28238834)
- the compound promotes the reaction [RORA protein binds to ALG9 gene] (PMID 28238834)
- the compound promotes the reaction [RORA protein binds to ALKBH1 gene] (PMID 28238834)
- the compound promotes the reaction [RORA protein binds to ALKBH3 gene] (PMID 28238834)
- the compound promotes the reaction [RORA protein binds to ALLC gene] (PMID 28238834)
- the compound promotes the reaction [RORA protein binds to ALOX12 gene] (PMID 28238834)
- the compound promotes the reaction [RORA protein binds to ALOX12B gene] (PMID 28238834)
- the compound promotes the reaction [RORA protein binds to ALOX5 gene] (PMID 28238834)
- the compound promotes the reaction [RORA protein binds to ALPK1 gene] (PMID 28238834)
- the compound promotes the reaction [RORA protein binds to ALPK2 gene] (PMID 28238834)
- the compound promotes the reaction [RORA protein binds to ALPL gene] (PMID 28238834)
- the compound promotes the reaction [RORA protein binds to ALS2 gene] (PMID 28238834)
- the compound promotes the reaction [RORA protein binds to ALX3 gene] (PMID 28238834)
- the compound promotes the reaction [RORA protein binds to AMD1 gene] (PMID 28238834)
- the compound promotes the reaction [RORA protein binds to AMDHD2 gene] (PMID 28238834)
- the compound promotes the reaction [RORA protein binds to AMELX gene] (PMID 28238834)
- the compound promotes the reaction [RORA protein binds to AMELY gene] (PMID 28238834)
- the compound promotes the reaction [RORA protein binds to AMIGO3 gene] (PMID 28238834)
- the compound promotes the reaction [RORA protein binds to AMMECR1 gene] (PMID 28238834)
- the compound promotes the reaction [RORA protein binds to AMN gene] (PMID 28238834)
- the compound promotes the reaction [RORA protein binds to AMOT gene] (PMID 28238834)
- the compound promotes the reaction [RORA protein binds to AMOTL2 gene] (PMID 28238834)
- the compound promotes the reaction [RORA protein binds to AMPH gene] (PMID 28238834)
- the compound promotes the reaction [RORA protein binds to AMT gene] (PMID 28238834)
- the compound promotes the reaction [RORA protein binds to AMTN gene] (PMID 28238834)
- the compound promotes the reaction [RORA protein binds to AMY1A gene] (PMID 28238834)
- the compound promotes the reaction [RORA protein binds to AMY1B gene] (PMID 28238834)
- the compound promotes the reaction [RORA protein binds to AMZ2 gene] (PMID 28238834)
- the compound promotes the reaction [RORA protein binds to ANAPC11 gene] (PMID 28238834)
- the compound promotes the reaction [RORA protein binds to ANAPC13 gene] (PMID 28238834)
- the compound promotes the reaction [RORA protein binds to ANAPC5 gene] (PMID 28238834)
- the compound promotes the reaction [RORA protein binds to ANG gene] (PMID 28238834)
- the compound promotes the reaction [RORA protein binds to ANGEL1 gene] (PMID 28238834)
- the compound promotes the reaction [RORA protein binds to ANGPT1 gene] (PMID 28238834)
- the compound promotes the reaction [RORA protein binds to ANGPT4 gene] (PMID 28238834)
- the compound promotes the reaction [RORA protein binds to ANGPTL2 gene] (PMID 28238834)
- the compound promotes the reaction [RORA protein binds to ANGPTL6 gene] (PMID 28238834)
- the compound promotes the reaction [RORA protein binds to ANK1 gene] (PMID 28238834)
- the compound promotes the reaction [RORA protein binds to ANK3 gene] (PMID 28238834)
- the compound promotes the reaction [RORA protein binds to ANKFN1 gene] (PMID 28238834)
- the compound promotes the reaction [RORA protein binds to ANKFY1 gene] (PMID 28238834)
- the compound promotes the reaction [RORA protein binds to ANKH gene] (PMID 28238834)
- the compound promotes the reaction [RORA protein binds to ANKIB1 gene] (PMID 28238834)
- the compound promotes the reaction [RORA protein binds to ANKMY1 gene] (PMID 28238834)
- the compound promotes the reaction [RORA protein binds to ANKMY2 gene] (PMID 28238834)
- the compound promotes the reaction [RORA protein binds to ANKRA2 gene] (PMID 28238834)
- the compound promotes the reaction [RORA protein binds to ANKRD1 gene] (PMID 28238834)
- the compound promotes the reaction [RORA protein binds to ANKRD11 gene] (PMID 28238834)
- the compound promotes the reaction [RORA protein binds to ANKRD12 gene] (PMID 28238834)
- the compound promotes the reaction [RORA protein binds to ANKRD13A gene] (PMID 28238834)
- the compound promotes the reaction [RORA protein binds to ANKRD13B gene] (PMID 28238834)
- the compound promotes the reaction [RORA protein binds to ANKRD13C gene] (PMID 28238834)
- the compound promotes the reaction [RORA protein binds to ANKRD13C-DT gene] (PMID 28238834)
- the compound promotes the reaction [RORA protein binds to ANKRD13D gene] (PMID 28238834)
- the compound promotes the reaction [RORA protein binds to ANKRD16 gene] (PMID 28238834)
- the compound promotes the reaction [RORA protein binds to ANKRD22 gene] (PMID 28238834)
- the compound promotes the reaction [RORA protein binds to ANKRD24 gene] (PMID 28238834)
- the compound promotes the reaction [RORA protein binds to ANKRD29 gene] (PMID 28238834)
- the compound promotes the reaction [RORA protein binds to ANKRD34A gene] (PMID 28238834)
- the compound promotes the reaction [RORA protein binds to ANKRD35 gene] (PMID 28238834)
- the compound promotes the reaction [RORA protein binds to ANKRD37 gene] (PMID 28238834)
- the compound promotes the reaction [RORA protein binds to ANKRD40 gene] (PMID 28238834)
- the compound promotes the reaction [RORA protein binds to ANKRD45 gene] (PMID 28238834)
- the compound promotes the reaction [RORA protein binds to ANKRD49 gene] (PMID 28238834)
- the compound promotes the reaction [RORA protein binds to ANKS1A gene] (PMID 28238834)
- the compound promotes the reaction [RORA protein binds to ANKS1B gene] (PMID 28238834)
- the compound promotes the reaction [RORA protein binds to ANKS3 gene] (PMID 28238834)
- the compound promotes the reaction [RORA protein binds to ANKS4B gene] (PMID 28238834)
- the compound promotes the reaction [RORA protein binds to ANKS6 gene] (PMID 28238834)
- the compound promotes the reaction [RORA protein binds to ANKZF1 gene] (PMID 28238834)
- the compound promotes the reaction [RORA protein binds to ANLN gene] (PMID 28238834)
- the compound promotes the reaction [RORA protein binds to ANO1 gene] (PMID 28238834)
- the compound promotes the reaction [RORA protein binds to ANO10 gene] (PMID 28238834)
- the compound promotes the reaction [RORA protein binds to ANO2 gene] (PMID 28238834)
- the compound promotes the reaction [RORA protein binds to ANO3 gene] (PMID 28238834)
- the compound promotes the reaction [RORA protein binds to ANO4 gene] (PMID 28238834)
- the compound promotes the reaction [RORA protein binds to ANP32B gene] (PMID 28238834)
- the compound promotes the reaction [RORA protein binds to ANP32CP gene] (PMID 28238834)
- the compound promotes the reaction [RORA protein binds to ANTXR1 gene] (PMID 28238834)
- the compound promotes the reaction [RORA protein binds to ANXA13 gene] (PMID 28238834)
- the compound promotes the reaction [RORA protein binds to ANXA2 gene] (PMID 28238834)
- the compound promotes the reaction [RORA protein binds to ANXA3 gene] (PMID 28238834)
- the compound promotes the reaction [RORA protein binds to ANXA5 gene] (PMID 28238834)
- the compound promotes the reaction [RORA protein binds to AOC2 gene] (PMID 28238834)
- the compound promotes the reaction [RORA protein binds to AOX1 gene] (PMID 28238834)
- the compound promotes the reaction [RORA protein binds to AP1B1 gene] (PMID 28238834)
- the compound promotes the reaction [RORA protein binds to AP1G1 gene] (PMID 28238834)
- the compound promotes the reaction [RORA protein binds to AP1G2 gene] (PMID 28238834)
- the compound promotes the reaction [RORA protein binds to AP1M1 gene] (PMID 28238834)
- the compound promotes the reaction [RORA protein binds to AP1S2 gene] (PMID 28238834)
- the compound promotes the reaction [RORA protein binds to AP2B1 gene] (PMID 28238834)
- the compound promotes the reaction [RORA protein binds to AP2M1 gene] (PMID 28238834)
- the compound promotes the reaction [RORA protein binds to AP3M1 gene] (PMID 28238834)
- the compound promotes the reaction [RORA protein binds to AP4B1 gene] (PMID 28238834)
- the compound promotes the reaction [RORA protein binds to APBB1IP gene] (PMID 28238834)
- the compound promotes the reaction [RORA protein binds to APBB3 gene] (PMID 28238834)
- the compound promotes the reaction [RORA protein binds to APC gene] (PMID 28238834)
- the compound promotes the reaction [RORA protein binds to APC2 gene] (PMID 28238834)
- the compound promotes the reaction [RORA protein binds to APCS gene] (PMID 28238834)
- the compound promotes the reaction [RORA protein binds to APEH gene] (PMID 28238834)
- the compound promotes the reaction [RORA protein binds to APEX1 gene] (PMID 28238834)
- the compound promotes the reaction [RORA protein binds to APEX2 gene] (PMID 28238834)
- the compound promotes the reaction [RORA protein binds to APH1B gene] (PMID 28238834)
- the compound promotes the reaction [RORA protein binds to API5 gene] (PMID 28238834)
- the compound promotes the reaction [RORA protein binds to APLNR gene] (PMID 28238834)
- the compound promotes the reaction [RORA protein binds to APLP2 gene] (PMID 28238834)
- the compound promotes the reaction [RORA protein binds to APOA1 gene] (PMID 28238834)
- the compound promotes the reaction [RORA protein binds to APOA4 gene] (PMID 28238834)
- the compound promotes the reaction [RORA protein binds to APOA5 gene] (PMID 28238834)
- the compound promotes the reaction [RORA protein binds to APOB gene] (PMID 28238834)
- the compound promotes the reaction [RORA protein binds to APOBEC2 gene] (PMID 28238834)
- the compound promotes the reaction [RORA protein binds to APOBEC3A gene] (PMID 28238834)
- the compound promotes the reaction [RORA protein binds to APOBR gene] (PMID 28238834)
- the compound promotes the reaction [RORA protein binds to APOH gene] (PMID 28238834)
- the compound promotes the reaction [RORA protein binds to APOL3 gene] (PMID 28238834)
- the compound promotes the reaction [RORA protein binds to APOL4 gene] (PMID 28238834)
- the compound promotes the reaction [RORA protein binds to APOLD1 gene] (PMID 28238834)
- the compound promotes the reaction [RORA protein binds to APOM gene] (PMID 28238834)
- the compound promotes the reaction [RORA protein binds to APPBP2 gene] (PMID 28238834)

Compound: CGP 52608 (MeSH C092451)
